# vitamin-K-epoxide reductase (warfarin-sensitive)
EC 1.17.4.4
Class: Oxidoreductases > Acting on CH or CH2 groups > With a disulfide as acceptor
Systematic name: phylloquinone:disulfide oxidoreductase
Also called: VKORC1 (gene name); VKORC1L1 (gene name)

Reaction
* (1) phylloquinone + a protein with a disulfide bond + H2O = 2,3-epoxyphylloquinone + a protein with reduced L-cysteine residues
* (2) phylloquinol + a protein with a disulfide bond = phylloquinone + a protein with reduced L-cysteine residues

Reactions in KEGG
* Vitamin K + Oxidized dithiothreitol + H2O <=> Vitamin K epoxide + Dithiothreitol (R03645)
* 2,3-Epoxymenaquinone + Dithiothreitol <=> Menaquinone + Oxidized dithiothreitol + H2O (R09992)
* Phylloquinone + Oxidized dithiothreitol + H2O <=> Vitamin K1 epoxide + Dithiothreitol (R03511)

Substrates
* phylloquinone; protein with a disulfide bond; H2O; phylloquinol

Products
* 2,3-epoxyphylloquinone; protein with reduced L-cysteine residues; phylloquinone

Pathways
* Ubiquinone and other terpenoid-quinone biosynthesis (map00130)
* Metabolic pathways (map01100)
* Biosynthesis of secondary metabolites (map01110)

Comment
* The enzyme catalyses the reduction of vitamin K 2,3-epoxide, which is formed by the activity of EC 4.1.1.90, peptidyl-glutamate 4-carboxylase, back to its phylloquinol active form. The enzyme forms a tight complex with EC 5.3.4.1, protein disulfide-isomerase, which transfers the required electrons from newly-synthesized proteins by catalysing the formation of disulfide bridges. The enzyme acts on the epoxide forms of both phylloquinone (vitamin K1) and menaquinone (vitamin K2). Inhibited strongly by (S)-warfarin and ferulenol.

Orthologs
* vitamin-K-epoxide reductase (warfarin-sensitive) (VKORC1, K05357): human VKORC1L1, VKORC1

History
* EC 1.17.4.4 created 1989 as EC 1.1.4.1, transferred 2014 to EC 1.17.4.4, modified 2018

References
* Whitlon DS et al. Mechanism of coumarin action: significance of vitamin K epoxide reductase inhibition. Biochemistry 17:1371-7 (1978) PMID:646989
* Lee JJ and Fasco MJ. Metabolism of vitamin K and vitamin K 2,3-epoxide via interaction with a common disulfide. Biochemistry 23:2246-52 (1984) PMID:6733086
* Mukharji I and Silverman RB. Purification of a vitamin K epoxide reductase that catalyzes conversion of vitamin K 2,3-epoxide to 3-hydroxy-2-methyl-3-phytyl-2,3-dihydronaphthoquinone. Proc Natl Acad Sci U S A 82:2713-7 (1985) PMID:3857611
* Li T et al. Identification of the gene for vitamin K epoxide reductase. Nature 427:541-4 (2004) PMID:14765195
* Wajih N et al. Disulfide-dependent protein folding is linked to operation of the vitamin K cycle in the endoplasmic reticulum. A protein disulfide isomerase-VKORC1 redox enzyme complex appears to be responsible for vitamin K1 2,3-epoxide reduction. J Biol Chem 282:2626-35 (2007) PMID:17124179
* Spohn G et al. VKORC1 deficiency in mice causes early postnatal lethality due to severe bleeding. Thromb Haemost 101:1044-50 (2009) PMID:19492146
* Schulman S et al. Vitamin K epoxide reductase prefers ER membrane-anchored thioredoxin-like redox partners. Proc Natl Acad Sci U S A 107:15027-32 (2010) PMID:20696932
